DLEU7 (Homo sapiens): relations recorded in Comparative Toxicogenomics Database
Gene-to-gene relations here were derived automatically, often by joining two papers through a shared chemical. They need not mean that one gene acts on the other.

DLEU7 is affected by CGP 52608 [PMID 28238834]; S-(1,2-dichlorovinyl)-L-cysteine [PMID 35811015]; benzo[a]pyrene [PMID 27901495]; ethylparaben [PMID 37690743]; lipopolysaccharide [PMID 35811015].
DLEU7 is in a complex with RORA.